Curated chemical-gene interactions, Comparative Toxicogenomics Database
Organism: Rattus norvegicus

Interactions in context:
- the compound inhibits the reaction [endotoxin, Escherichia coli results in increased expression of NOS2 protein] (PMID 17637181)
- the compound inhibits the reaction [Lipopolysaccharides results in increased expression of NOS2 protein] (PMID 17637181)
- the compound inhibits the reaction [endotoxin, Escherichia coli results in increased expression of PTGS2 protein] (PMID 17637181)
- the compound inhibits the reaction [Lipopolysaccharides results in increased expression of PTGS2 protein] (PMID 17637181)

Compound: eugenosedin-A (MeSH C496985)
